Rafoxanide
Rattus norvegicus, Comparative Toxicogenomics Database, MeSH D011888

Rafoxanide results in increased activity of protein:
- Thra, Thrb (PMID 22015988)
